L-threonine biosynthesis in Prochlorococcus marinus (strain MIT 9303)

Class: Amino-acid biosynthesis

Sub-pathway: L-threonine from L-aspartate
Step 4 of 5: Homoserine kinase, gene thrB (P9303_18581), UniProt A2CAU0, EC 2.7.1.39
  L-homoserine + ATP = O-phospho-L-homoserine + ADP + H(+) [RHEA:13985]
  Location: Cytoplasm
  Evidence for the pathway: by sequence model
